Organism: Homo sapiens
Source: CORUM
Cell line: HEK293T cells
Purification: anti tag coimmunoprecipitation
Reference: PMID 27716508

Subunits (4):
- PDCD6 (programmed cell death 6): Programmed cell death protein 6
- CUL3 (cullin 3): Cullin-3
- PEF1 (penta-EF-hand domain containing 1): Peflin
- KLHL12 (kelch like family member 12): Kelch-like protein 12

Complex: Ubiquitin E3 ligase (CUL3, KLHL12, PEF1, PDCD6)
CUL3 and its adaptor KLHL12 require two calcium-binding proteins, PEF1 and PDCD6 (ALG2), for recognition of their substrate SEC31. PEF1 and ALG2 form a target-specific co-adaptor that translates a transient rise in cytosolic calcium levels into more persistent SEC31 ubiquitylation, which in turn triggers formation of large COPII coats and promotes collagen secretion.
Functions: COPII vesicle coat; cullin-RING ubiquitin ligase complex; proteasome-mediated ubiquitin-dependent protein catabolic process; response to calcium ion
